SFT2D1 (Homo sapiens): relations recorded in Comparative Toxicogenomics Database

SFT2D1 is affected by 4,4'-sulfonyldiphenol [PMID 31601247]; Lactic Acid [PMID 30851411]; aflatoxin B1 [PMID 20106945]; all-trans-retinoic acid [PMID 33167477]; bisphenol A [PMID 29275510, 33376534]; carbamazepine [PMID 25979313]; chloropicrin [PMID 26352163]; copper(II) sulfate [PMID 19549813]; cyclosporin A [PMID 20106945]; dicrotophos [PMID 28302478]; methylmercury chloride [PMID 28001369]; nickel atom [PMID 23195993]; sunitinib [PMID 31533062].